Stimulation of Osteoclast Formation by Oncostatin M and the Role of WNT16 as a Negative Feedback Regulator
Stimulation of Osteoclast Formation by Oncostatin M and the Role of WNT16 as a Negative Feedback Regulator. Pedro P. C. de Souza, et al. Int J Mol Sci. 2022 Mar;23(6):3287. PMC8953253, F4

Schematic representation of OSM-induced signaling pathways in osteoblasts. OSM binding to the type I receptor complex activates STAT3 and JNK and regulates RANKL and sclerostin (SOST) expression. In addition to the gp130-mediated pathways common for LIFR and OSMR, the OSM receptor binding to the type II complex phosphorylates OSMR on Tyr861, resulting in docking and phosphorylation of the adapter molecule Shc1. The activated pShc1 is recruited to the Grb2:Sos complex, which in turn induces a Ras/Raf/MAPK cascade that ultimately activates ERK. The Shc1-mediated signaling pathway (right) is suggested to explain the stronger effects of OSM on expression of osteoclastogenic factors, osteoclast formation and bone resorption in comparison to activation of the LIFR:gp130 complex by LIF (left). This pathway also regulates Wnt16 expression that suppresses RANKL-induced osteoclastogenesis. Figure slightly modified from Persson et al. []. Copyright © 2019 Persson, Souza, Floriano-Marcelino, Conaway, Henning and Lerner. Licensed under a CC BY 4.0 license.

Automatic matches of the figure's words to Homo sapiens gene names (unchecked): LIFR, STAT3, JAK1, OSM, GRB2, SOST, OSMR, JAK2, WNT16
Automatic matches of the figure's words to Mus musculus gene names (unchecked): Lifr, Stat3, Jak1, Osm, Grb2, Sost, Osmr, Jak2, Wnt16, ras
